Text mining of the figure suggests these Homo sapiens genes: NTHL1, EXO1, AGA, ERCC5, FANCC

Caption: Pedigrees of index ovarian cancer cases harbouring candidate variants in DNA repair genes identified in phase I of the study. Selected top candidate variants were identified in 5 of 13 families having at least two or more OC cases. Anonymized pedigrees indicate carrier status of tested index case (arrow) and available family members denoted by plus (carrier) or minus (not a carrier) signs. All Index cases (arrow) were subjected to whole exome sequencing analyses (WES). All carriers were found in a heterozygous state. Age in years is shown at cancer diagnosis and death where applicable. Superscript C denotes histological subtypes that were confirmed by pathology reports or death certificates.
Paper: Genetic analyses of DNA repair pathway associated genes implicate new candidate cancer predisposing genes in ancestrally defined ovarian cancer cases. Wejdan M. Alenezi, et al. Front Oncol. 2023;13:1111191. PMC10030840, F2
Pathway figure: Genetic analyses of DNA repair pathway associated genes implicate new candidate cancer predisposing genes in ancestrally defined ovarian cancer cases
